XBP1P1 (Homo sapiens): relations recorded in Comparative Toxicogenomics Database

XBP1P1 is affected by S-(1,2-dichlorovinyl)-L-cysteine [PMID 35811015]; lipopolysaccharide [PMID 35811015].